Reaction class: C1a-C2a:*-*:C1y-C2y; C1y-C2y:*-*:C1a+C5x+O2x-C2a+C5x+O2x
KEGG reaction class RC03224 (atom-type changes at the reaction centre, the different atoms and the matched atoms)

## Substrate-product pairs
- 4-Hydroxy-2,5-dimethylfuran-3(2H)-one / 4-Hydroxy-5-methyl-2-methylenefuran-3(2H)-one

## Reactions
- 4-Hydroxy-2,5-dimethylfuran-3(2H)-one + NADP+ <=> 4-Hydroxy-5-methyl-2-methylenefuran-3(2H)-one + NADPH + H+ (R10593)
